Caption: Schematics show the promoting role of MT2 in axonogenesis and synaptic potentiation. Activation of MT2 by melatonin (MEL), IIK7 or MT2 overexpression can stimulate a direct association of MT2 with Akt, which in turn initiate Akt/GSK-3β/CRMP-2 signaling pathway, promote formation of multiple functional axons and potentiate synaptic transmission. On the contrary, inhibition of MT2 signaling by specific inhibitors such as 4P-PDOT and K185, antibody blockage, genetic knockout, or membranous permeable peptide suppresses the axonogenesis and synaptic transmission
Paper: The MT2 receptor stimulates axonogenesis and enhances synaptic transmission by activating Akt signaling. D Liu, et al. Cell Death Differ. 2015 Apr;22(4):583-596. PMC4356342, F8
Pathway figure: Schematics show the promoting role of MT2 in axonogenesis and synaptic potentiation
